Bimatoprost and timolol
KEGG drug D10840
Also called: Ganfort (TN)

[Properties]
Component: Bimatoprost, (Timolol maleate | Timolol | Timolol)

[Efficacy]
Antiglaucoma

[Class]
Ophthalmic agent
DG03201  Intraocular pressure lowering agent
DG03031  Combination of prostaglandin derivative and beta blocker

[Classification]
Anatomical Therapeutic Chemical (ATC) classification > S SENSORY ORGANS > S01 OPHTHALMOLOGICALS > S01E ANTIGLAUCOMA PREPARATIONS AND MIOTICS > S01ED Beta blocking agents > S01ED51 Timolol, combinations
Drug groups > Ophthalmic agent > DG03201  Intraocular pressure lowering agent > DG03031  Combination of prostaglandin derivative and beta blocker
New drug approvals in Europe [br08329.html] > European public assessment reports (EPAR) authorised medicine

[Comment]
ATC code: S01ED51

[Cross-references]
PubChem: 319902640
